L-histidine biosynthesis in Brucella canis (strain ATCC 23365 / NCTC 10854 / RM-666)

Class: Amino-acid biosynthesis

Sub-pathway: L-histidine from 5-phospho-alpha-D-ribose 1-diphosphate
Step 1 of 9: ATP phosphoribosyltransferase, gene hisG (BCAN_B0189), UniProt A9MDU6, EC 2.4.2.17
  1-(5-phospho-beta-D-ribosyl)-ATP + diphosphate = 5-phospho-alpha-D-ribose 1-diphosphate + ATP [RHEA:18473]
  Location: Cytoplasm
  Evidence for the pathway: by sequence model
Step 1 of 9: ATP phosphoribosyltransferase regulatory subunit, gene hisZ (BCAN_B0188), UniProt A9MDU5
  Location: Cytoplasm
  Function: Required for the first step of histidine biosynthesis. May allow the feedback regulation of ATP phosphoribosyltransferase activity by histidine.
  Evidence for the pathway: by sequence model
Step 2 of 9: Phosphoribosyl-ATP pyrophosphatase, gene hisE (BCAN_A2132), UniProt A9M9S0, EC 3.6.1.31
  1-(5-phospho-beta-D-ribosyl)-ATP + H2O = 1-(5-phospho-beta-D-ribosyl)-5'-AMP + diphosphate + H(+) [RHEA:22828]
  Location: Cytoplasm
  Evidence for the pathway: by sequence model
Step 3 of 9: Phosphoribosyl-AMP cyclohydrolase, gene hisI (BCAN_A1091), UniProt A9M587, EC 3.5.4.19
  1-(5-phospho-beta-D-ribosyl)-5'-AMP + H2O = 1-(5-phospho-beta-D-ribosyl)-5-[(5-phospho-beta-D-ribosylamino)methylideneamino]imidazole-4-carboxamide [RHEA:20049]
  Cofactors: Mg(2+), Zn(2+)
  Location: Cytoplasm
  Function: Catalyzes the hydrolysis of the adenine ring of phosphoribosyl-AMP.
  Evidence for the pathway: by sequence model
Step 4 of 9: 1-(5-phosphoribosyl)-5-[(5-phosphoribosylamino)methylideneamino] imidazole-4-carboxamide isomerase, gene hisA (BCAN_A2130), UniProt A9M9R8, EC 5.3.1.16
  1-(5-phospho-beta-D-ribosyl)-5-[(5-phospho-beta-D-ribosylamino)methylideneamino]imidazole-4-carboxamide = 5-[(5-phospho-1-deoxy-D-ribulos-1-ylimino)methylamino]-1-(5-phospho-beta-D-ribosyl)imidazole-4-carboxamide [RHEA:15469]
  Location: Cytoplasm
  Evidence for the pathway: by sequence model
Step 5 of 9: Imidazole glycerol phosphate synthase subunit HisF, gene hisF (BCAN_A2131), UniProt A9M9R9, EC 4.3.2.10
  5-[(5-phospho-1-deoxy-D-ribulos-1-ylimino)methylamino]-1-(5-phospho-beta-D-ribosyl)imidazole-4-carboxamide + L-glutamine = D-erythro-1-(imidazol-4-yl)glycerol 3-phosphate + 5-amino-1-(5-phospho-beta-D-ribosyl)imidazole-4-carboxamide + L-glutamate + H(+) [RHEA:24793]
  Location: Cytoplasm
  Evidence for the pathway: by sequence model
Step 6 of 9: Imidazoleglycerol-phosphate dehydratase, gene hisB (BCAN_A2127), UniProt A9M9R5, EC 4.2.1.19
  D-erythro-1-(imidazol-4-yl)glycerol 3-phosphate = 3-(imidazol-4-yl)-2-oxopropyl phosphate + H2O [RHEA:11040]
  Location: Cytoplasm
  Evidence for the pathway: by sequence model
